COG8 (SGD:S000004536)
GO-CAM causal activity model. Organism: Saccharomyces cerevisiae S288C.

Annotated activities:
- COG8 acts in intra-Golgi vesicle-mediated transport [mutant phenotype: PMID 11703943]
- COG8 has no recorded molecular function [no data found: GO_REF:0000015]
- COG8 acts in cytoplasm to vacuole targeting by the Cvt pathway [mutant phenotype: PMID 20065092]
Other statements:
- COG8 (located in cytosol) [high throughput direct assay: PMID 26928762]
- COG8 (part of COG complex) [mutant phenotype: PMID 11703943]